4CLL4 (OPC-6:CoA ligase, P0C5B6), Arabidopsis thaliana

Lipid metabolism enzyme curated in SwissLipids (SLP:000001793). Curated reactions: 1.

- 1 ATP + 1 OPC-6 + 1 CoA => 1 OPC-6-CoA + 1 AMP + 1 diphosphate [RHEA:54957]